MNXR155451: Cystine cation symporter

Reaction: PMF [side 1] + L-cystine [side 1] = PMF [side 2] + L-cystine [side 2]
Mass and charge balanced. Transport between compartments.
Compounds:
- PMF (MNXM01; mnx:PMF), H, charge 1, SMILES [H+]
- L-cystine (MNXM1092746; biggM:cystine__L)

The same reaction in each source database:
- BiGG CYSTINEs (Cystine cation symporter): H+ [cytosol] + L-cystine [cytosol] = H+ [extracellular] + L-cystine [extracellular]
